Curated chemical-gene interactions, Comparative Toxicogenomics Database
Organism: Homo sapiens

The compound binds to protein:
- ESR1, ESR2 (PMID 19913605)
- THRB (PMID 27410513)

The compound results in decreased activity of protein:
- HSD17B6 (PMID 39532263)
- HSD3B1 (PMID 37217011)
- TPO (PMID 21809831)

The compound results in increased activity of protein:
- ESR2 (PMID 25106122)

Interactions in context:
- the compound inhibits the reaction [[6-fluorotestosterone co-treated with Norgestrel] binds to and results in increased activity of AR protein] (PMID 33049310)
- [the compound results in decreased activity of HSD17B6 protein] which results in decreased activity of AR protein (PMID 39532263)
- the compound binds to and results in increased activity of ESR1 protein (PMID 12765246, 16079615, 25012808)
- the compound binds to and results in increased activity of ESR2 protein (PMID 16079615, 33049310)
- the compound binds to and results in increased activity of NR1I2 protein (PMID 33049310)
- the compound binds to and results in decreased activity of TPO protein (PMID 26865668)

Effects on cell and tissue processes:
- the compound results in decreased progesterone secretion, in Placenta, Cell Line, Tumor (PMID 37217011)

Compound: 2,2',4,4'-tetrahydroxybenzophenone (MeSH C035476)
